SNAPC3 (small nuclear RNA activating complex, polypeptide 3, 50kDa)
Signalling relations curated in SPIKE. Organism: Homo sapiens.

- Member of: SNAPc (complex)
- Upstream: ATM regulates (effect not stated) SNAPC3 by phosphorylation [Matsuoka 2007, PMID 17525332]
- Interacts with: SNAPC1 (IP) [PMID 16189514]; RB1 (IP) [PMID 16189514]; GRB2 [PMID 17474147]